Havcr1 (MGI:MGI:2159680)
Organism: Mus musculus
Type: Gene Ontology causal activity model

Annotated activities:
- Havcr1 acts causally upstream of or within response to lipopolysaccharide [PMID 29402223]
- Havcr1 acts causally upstream of or within response to wounding (occurs in metanephros) [PMID 29402223]
- Havcr1 acts causally upstream of or within positive regulation of mast cell activation [PMID 20566714]
- Havcr1 has phosphatidylserine binding [PMID 18083575]
- Havcr1 has protein binding; input Cd300lb [PMID 20566714]
Other statements:
- Havcr1 (located in brush border (part of kidney proximal convoluted tubule epithelial cell; part of renal proximal convoluted tubule)) [PMID 29402223]
- Havcr1 (located in cell surface) [PMID 18083575]